Pathway: pentose and glucuronate interconversion
Organism: Yersinia pestis bv. Antiqua (strain Antiqua)

Class: Carbohydrate metabolism

Member: Uronate isomerase, gene uxaC (YPA_3210), UniProt Q1C300, EC 5.3.1.12
  D-glucuronate = D-fructuronate [RHEA:13049]
  aldehydo-D-galacturonate = keto-D-tagaturonate [RHEA:27702]
  Evidence for the pathway: by sequence model
Member: Mannonate dehydratase, gene uxuA (YPA_0999), UniProt Q1C9A6, EC 4.2.1.8
  D-mannonate = 2-dehydro-3-deoxy-D-gluconate + H2O [RHEA:20097]
  Cofactors: Fe(2+), Mn(2+)
  Evidence for the pathway: by sequence model
